Curated chemical-gene interactions, Comparative Toxicogenomics Database (part 2 of 2)
Organism: Homo sapiens

- BCL7C, BCL9L, BEND5, BHLHE41, BICD1, BIVM, BMP7, BMPR1A, BMPR1B, BMS1P20, BMX, BNC2, BOD1, BPGM, BPNT2, BPTF, BRAF, BRD7, BRD7P3, BRMS1L, BRPF3, BRWD1, BTBD7, BTBD9, BTF3, C10orf62, C12orf75, C12orf76, HDIP1, C1orf122, C1orf198, C1orf21, C1QTNF2, C1QTNF4, C20orf96, C21orf58, C2orf68, C3orf18, C6orf136, C6orf141, C6orf163, C7orf25, C8orf58, CA10, CA12, CA8, CAB39L, CABS1, CACNA1A, CACNA1G, CACNB3, CACYBP, CADM1, CALD1, CALHM5, CALM1, CALM3, CAMKK1, CAMKMT, CAMSAP1, CAND1, CAP2, CAPN5, CAPN7, CAPS2, CARD10, CARMN, CARS2, CATSPERT, CAV1, CAV2, CAVIN1, CBX1, CBX2, CBY1, CCDC102A, CCDC136, CCDC142, CCDC146, CCDC152, CCDC190, CCDC50, CCDC8, CCDC82, CCM2L, CCNG1, CCNG2, CCNI, CCSER1, CCSER2, CCT4, CD24, CD248, CD276, CD34, CD70, CD99L2, CDADC1, CDC14B, CDC16, CDC42BPA, CDC42BPB, CDC5L, CDH5, CDH6, CDHR3, CDIN1, CDK13, CDK2AP1, CDKN1C, CDR2L, CDYL, CEBPG, CELF4, CELSR2, CEP104, CEP112, CEP68, CEP89, CEP95, CFAP299, CFAP57, CFDP1, CFLAR, CHCHD3, CHD3, CHL1, CHML, CHPT1, CHRDL1, CHRM3, CHST3, CIART, CIRBP, CKB, CLASP1, CLCA4, CLCN4, CLDN18, CLEC14A, CLIP3, CLMN, CLN6, CLN8, CLNK, IFT38, CMA1, CMBL, CMTM4, CNBD2 (PMID 24449571)
- CNKSR2, CNOT3, CNTFR-AS1, COA1, COBLL1, COL15A1, COL16A1, COL18A1, COL21A1, COL25A1, COL27A1, COL2A1, COL5A3, COL6A1, COL6A6, COPB1, COPRS, COPS2, COPS4, COPS6, COPS8, COPZ2, COQ7, CORO2B, COX15, COX6C, CPEB1, CPSF6, CPZ, CRABP2, CRACR2B, CRBN, CREB3L1, CREBZF, CRHR2, CROCC, CRY2, CRYBG2, CRYGD, CRYGEP, CRYZL1, CSE1L, CSNK1E, CSPP1, CSRNP3, CTBP1, CTCF, CTDSPL, CTHRC1, CTPS2, CTTN, CUL2, CUTA, CUTALP, CWF19L2, CXorf51A, CYP39A1, CYP3A5, CYS1, CYTH3, CZIB, DAAM1, DAB2IP, DACH1, DALRD3, DAPK3, DBF4B, DBN1, DBP, DCAF10, DCAF12L2, DCAF5, DCAF8, DCAKD, DCBLD2, DCLK1, DCN, DCUN1D1, DCUN1D4, DCUN1D5, DDAH2, DDB1, DDHD2, DDIT3, DDR2, DDX1, DDX53, DEFB132, DENND10, DENND2A, DENND5B, DENR, DEPDC7, DESI2, DET1, DEXI, DFFA, DGKI, DHRS4-AS1, DHX38, DIDO1, DIP2C, DIPK1A, DIPK1B, DIPK2B, DIS3L, DLD, DLG1, DLG5, DLGAP4, DLX5, DMD, DMRT2, DNAAF10, DNAAF9, DNAH5, DNAJC15, DNAJC18, DNAJC21, DNAJC2P1, DNAJC8, DNM3, DOCK1, DOCK4, DOCK6, DOCK9, DOK5, DOK6, DOP1A, DPH5, DPP4, DPP8, DPT, DPY19L1P1, DPY19L2, DPY19L2P2, DRC8, DROSHA, DSCC1, DSEL, DST, DSTN, DTX3, DTYMK, DUOX1, DUSP16, DUXAP10, DUXAP9, DVL3, DYNC1LI2 (PMID 24449571)
- DYRK1A, DYRK2, EBF2, EBF3, ECM2, ECPAS, EDIL3, EDNRA, EEF1G, EFCAB6, EFCC1, EFEMP2, EFHD1, EFNA1, EFNB3, EFS, EGFL6, EGFL7, EGLN1, EHBP1, EHD2, EI24, EIF3F, EIF3H, EIF3L, EIF4ENIF1, EIF5A2, EIF5B, ELK4, ELN, ELP1, DBIL5P2, ELP2, ELP4, EMX2, EMX2OS, ENDOV, ENGASE, ENKD1, ENO2, ENPEP, ENPP3, ENTPD3, ENY2, EPB41L5, EPC1, EPDR1, EPHA5, EPHB1, EPHB3, EPHB4, EPM2A, EPM2AIP1, EQTN, ERBB3, ERBB4, ERCC6, ERCC6L2, ERCC8, ERG, ERLIN2, ESAM, ESD, ESYT2, ETNK2, EVC, EXD3, EXOC3-AS1, EXOC5, EXOC7, EXOG, EXPH5, EXTL2, EZH1, FABP5, FAM117A, FAM149A, FAM168B, FAM171A1, FAM193B, ZBED11, ZBED8, FAM204A, MIMS2, FAM219B, FAM220A, FAM221B, FAM27E3, FAM43B, FAM53C, FAM66C, FAM76A, TSLIG3A, TSLIG3B, FAN1, FANCC, FAT4, FAXC, FBLN2, FBN1, FBXL13, FBXL17, FBXL2, FBXL5, FBXL7, FBXO11, FBXO17, FBXO3, FBXO42, FBXO9, FECH, FEM1C, FEZ1, FEZ2, FGF12, FGF16, FGF7, FGFR1, FH, FHIP2A, FHL2, FHL5, FHOD3, FIGNL1, FILIP1, FKBP9, FKRP, FLCN, FLNC, FLRT2, FLRT3, FLYWCH1, FNBP1L, FNDC1, FNDC5, FNDC7, FNIP1, FNIP2, FOXJ2, FOXN3, FOXO6, FRA10AC1, FRAS1, FRK, FRS2, FRY, FSCN1, FST, FTO, FUT6 (PMID 24449571)
- FZD6, G2E3, GAB1, GABRA5, GADD45GIP1, GALNT13, GALNT16, GALNT17, GALNT2, GARNL3, GARRE1, GATAD2B, GCFC2, GCLM, GDF10, GEMIN8, GET1, GFPT1, GFRA1, GIPC2, GIPC3, GJC1, GJC2, GKAP1, GLCE, GLI2, GLI3, GLIS1, GLO1, GLYATL2, GMPS, GNA11, GNAS, GNG11, GNL1, GNPDA2, GPATCH2L, GPC3, GPC4, GPER1, GPIHBP1, GPR135, GPR161, GPR173, GPR180, GPRASP3, GPRC5B, GPRC5C, GRAMD2B, GRB10, GRHPR, GRID1, GRIN2A, GRK4, GRPEL2, GRSF1, GSC, GSEC, GSK3B, GTF2H5, GTF3A, GUCY1A1, GUCY1B1, GXYLT2, H19, H2BC3, H2BW4P, HABP4, HAGLR, HAPSTR1, HARS2, HCFC1R1, HCG11, HDAC5, HDAC7, HDAC9, HDLBP, HECTD1, HECTD2, HECW2, HELZ, HEMK1, HEPACAM2, HEPH, HERC1, HERC2, HES4, HEY1, HEY2, HIBADH, HIBCH, HIC1, HIC2, HIGD1B, HLF, HLTF, HMGB1, HMGN3-AS1, HNRNPA0, HNRNPA3, HNRNPD, HOOK3, HOTAIR, HOXA10, HOXA3, HOXA4, HOXA5, HOXB3, HOXC10, HOXC4, HOXC5, HOXC6, HOXC9, HOXD3, HOXD4, HOXD8, HP1BP3, HRK, HS3ST2, HS6ST2, HSD17B1, HSD17B6, HSDL1, HSF2, HSPA12B, HSPA1A, HSPA1L, HSPB2, HSPB8, HSPG2, HTRA2, HTRA3, HUNK, HUWE1, HYI, HYKK, IAH1, IBA57, ICA1L, IDH3A, IFNGR1, IFT22, IFT27, IGDCC4, IGF2, IGFBP5, IGFBP6, IGSF3, IGSF9B, IKZF5 (PMID 24449571)
- IL11RA, IL17RD, IL1RN, IL20RB, IL6ST, IMMP1L, IMPG2, INKA1, INMT, INO80B, INPP5A, INPP5F, INTS7, IP6K2, IPO5, IPO9, IRAK1BP1, IRF2BP2, IRF6, IRS1, ISYNA1, ITFG2, ITGA1, ITGA11, ITGA2, ITGA8, ITGB1, ITGB1BP1, ITGB5, ITIH5, ITM2A, ITPKB, JADE3, JAG1, JAM2, JDP2, JMJD1C-AS1, AJUBA, JUN, JUP, ANOS1, KALRN, KANK3, KANK4, KANSL1, KANSL1L, KAT6B, KATNAL1, KCNA6, KCNB1, KCND2, KCNIP4, KCNJ1, KCNJ8, KCNQ1OT1, KCNS2, KCTD1, KCTD15, KCTD7, KDM4B, KERA, KIAA0232, KIAA1328, KIAA1671, KIF16B, KIF26A, KIF28P, KIRREL1, KITLG, KIZ, KLC1, KLC4, KLF7, KLF9, KLHDC10, KLHDC2, KLHDC8B, KLHL1, KLHL22, KLHL23, KLHL4, KLHL5, KLHL7, KMT2C, KMT5B, KPNA4, KRCC1, KRT1, KRT10, KRT10-AS1, KRT33B, KRT8P12, LAMA3, LAMA4, LAMB2, LAMC1, LANCL1, LANCL3, LARP1B, LARP6, LATS1, LATS2, LCA5, LDAF1, LDB2, LEFTY2, LEKR1, LGALS1, LGALSL, LGI4, LGR5, LGTN, LHCGR, LIMCH1, LIMS2, LINC00173, LINC00260, LINC00472, LINC00526, LINC00622, LINC00648, LINC00664, LINC00667, LINC00685, LINC00689, LINC00899, LINC00921, LINC00954, LINC00960, LINC00997, LINC01091, LINC01098, LINC01119, LINC01122, LINC01128, LINC01133, LINC01558, LINC01566, LINC02603, LIX1L, LLGL1, LMAN2L, LMBR1, LMO7DN, LNPK, LOX, LOXL1, LPP, LRCH2, LRCH3 (PMID 24449571)
- LRFN3, LRP3, LRP4, LRP6, LRPAP1, LRRC1, LRRC14, LRRC17, LRRC52, LRRN1, LRRN3, LSM11, LSM14A, LSM2, LUC7L2, LURAP1L, LUZP1, LYRM7, LYSMD4, LZIC, LZTS2, MAB21L1, MACIR, MACO1, MAGED2, MAGEE1, MAGI2, MAGIX, MALRD1, MAMDC2-AS1, MAP1B, MAP1LC3A, MAP2, MAP2K4, MAP2K6, MAP3K20, MAP3K7, MAP4, MAP4K4, MAP6, MAPK9, MAPT, MARCHF11, MARK1, MAST2, MAST4, MATN2, MATN4, MATR3, MBNL2, MCC, MCF2L, MCM3AP-AS1, MCU, MCUR1, MDK, ME3, MEAF6, MECOM, MED12, MED20, MED28, MEGF6, MEIS2, MELTF-AS1, MEOX2, MEST, METAP1D, METTL17, METTL21A, MEX3B, MEX3D, MFAP2, MFAP4, MFAP5, MFF, MFN1, MGST3, MIA3, MICU1, MID1, MID2, MIDEAS, MINDY4, MIR17HG, MIR181A2HG, MIR1915HG, MIR30C2, MIR4720, MIR770, MIR99AHG, MIRLET7BHG, MKKS, MKRN2, MLLT10, MLLT11, MLLT3, MMP16, MMP27, MMP28, MMS19, MNAT1, MOB2, MOCS2, MOK, MON2, MORN4, MPC2, MPDZ, MPL, MPP2, MPPED2, MPRIP, MPZL1, MRFAP1, MRI1, MRPL30, MRPL36, MRPL39, MRPL41, MRPL48, MRPL51, MRPL9, MRPS10, MRPS11, MRPS31, MS4A8, MSL1, MSRB2, MSRB3, MSX1, MTA1, MTA3, MTCL1, MTCL2, MTERF4, MTF2, MTFR1, MTMR11, MTMR3, MTO1, MTRES1, MTSS2, MTTP, MTURN, MTUS1, MUS81, MXD4, MXRA7, MXRA8 (PMID 24449571)
- MYCN, MYCT1, MYH10, MYH11, MYL9, MYLK, MYO5B, MYO5C, MYO9A, MYRF, NADK2, NADSYN1, NAE1, NAP1L5, NAPEPLD, NAV1, NAV3, NAXE, NBAS, NBEAL1, NCALD, NCOA7, NCOR2, NDE1, NDFIP2, NDN, NDRG4, NDUFS4, NDUFS5, NECAB3, NECTIN3, NEDD9, NEK1, NELFA, NELFB, NENF, NEURL1B, NEXN-AS1, NF1, NFATC4, NFIB, NFIC, NFIX, NFYB, NHSL1, NKD1, NKTR, NME4, NMNAT2, NOG, NOTCH3, NOVA1, NPHP1, NPNT, NPRL2, NPY1R, NQO1, NR1D2, NR2F1-AS1, NR2F2, NR2F2-AS1, NR3C1, NRARP, NRBP2, NREP, NRF1, NRK, NRN1, NRXN3, NSA2, NSD2, NSD3, NTHL1, NTM, NTPCR, NTRK3, NUAK1, NUDT4, NUMBL, NUP54, NUTF2, NUTM2A-AS1, NXN, NYNRIN, OAF, OBSL1, OCIAD1, OCIAD2, OGG1, OGN, OIP5-AS1, OLFML2A, OLFML3, OPA1, OPLAH, OR51E2, OR5L2, OSBPL2, OSBPL6, OSR1, OVOS2P, OXR1, P3H2, PABIR1, PABPC4L, PAFAH1B1, PALLD, PALS1, PALS2, PAMR1, PARD3, PARD3B, PARP16, PARP2, PARVA, PAWR, PAXBP1, PBRM1, PBX1, PCBP1, PCBP1-AS1, PCDH17, PCDH18, PCDH19, PCDH20, PCDH7, PCDHGA4, PCGF6, PCM1, PCMT1, PCMTD1, PCNX2, PDE3A, PDE4A, PDE4DIP, PDE7A, PDE7B, PDE8A, PDGFB, PDGFRB, PDGFRL, PDIA2, PDLIM2, PDPR, PDS5B, PDSS2, PDZD2, PDZD8, PEAK1, PEAR1 (PMID 24449571)
- PEBP1, PEG10, PEG3, PELI2, PELI3, PELO, PER1, PER2, PER3, PERP, PES1, PFDN6, PFN2, PGAP1, PGBD3, PGRMC2, PHC1, PHF13, PHF2, PHF20L1, PHKB, PHLDB1, PHLDB2, PHYH, PIAS2, PIAS3, PIERCE2, PIGC, PIN4, PIP4K2B, PIP4P2, PIR, PITHD1, PITX1, PJA1, PKD1, PKD1L2, PKD2, PKDCC, PKIG, PKP1, PLA2G12A, PLA2R1, PLAC9, PLCB3, PLCB4, PLCG1, PLEKHA5, PLEKHG1, PLEKHH3, PLK2, PLP1, PLS3, PLXDC1, PMEPA1, PMS1, PNMA6A, PNN, PODN, POGLUT3, POGZ, POLA1, POLI, POLR1H, POMGNT2, POMT1, POU2AF3, POU3F1, POU4F1, POU6F1, PPFIBP1, PPIG, PPL, PPM1A, PPM1D, PPM1H, PPOX, PPP1R26, PPP1R3B, PPP1R3C, PPP1R9A, PPP2CB, PPP2R2A, PPP2R2D, PPP2R3A, PPP2R5E, PPP4R2, PPP4R3B, NPY4R, PRDM16, PRDX5, PREPL, PRH1, PRKAB2, PRKCI, PRKD1, PRKG2, PRKN, PRMT8, PRND, PRPSAP1, PRR12, PRR34-AS1, PRR36, PRR5, PRRG1, PRRG3, PRRT2, PRSS12, PRTFDC1, PRUNE1, PSMG4, PTBP2, PTCHD3P1, PTEN, PTGIS, PTGR3, PTHLH, PTK2, PTOV1, PTOV1-AS1, PTPDC1, PTPN11, PTPN21, PTPRB, PTPRK, PTPRM, PUM1, PWWP3A, PXYLP1, PYGO1, PYY, QDPR, QPRT, QTMAN, R3HDM1, RAB11FIP2, RAB11FIP3, RAB17, RAB27B, RAB28P5, RAB2A, RAB30, RAB33B, RAB3GAP1, RAB3GAP2, RAB40B, RAB4A, RAB6B, RAB9A (PMID 24449571)
- RAB9B, RABEP1, RABGAP1, RABL3, RAD23B, RAD52, RAI1, RALA, RALGAPA1, RALGAPA2, RANBP10, RAP1A, RAP2A, RAPGEF2, RAPGEF5, RARS2, RASAL2, RASGRF2, RASGRP3, RASL12, RASSF1, RAVER2, RB1CC1, RBBP6, RBBP7, RBFA, RBFOX2, RBL1, RBM17, RBM42, RBM4B, RBM5, RBMS3, RCCD1, RCHY1, RCOR1, RCOR3, RDX, RECK, REEP1, REG3A, REV1, RFC1, RFNG, RGN, RGS11, RGS12, RGS5, RGS9, RHBDF1, RHOBTB1, RHOJ, RIC8B, RILPL1, RIMKLB, RMND5A, RNF103, RNF11, RNF144A, RNF182, RNF187, RNLS, ROBO3, ROCK2, ROR1, RP9, RP9P, RPA1, RPL13A, RPL15, RPL22, RPL23A, RPL23AP32, RPL29, RPL32, RPL37, RPL37A, RPL7, RPL7A, RPP30, RPRD2, RPS15, RPS15A, RPS23, RPUSD3, RRAD, RRAGA, RRAS2, RSAD1, RTF1, RTKN, RTL8A, RTL8C, RTRAF, RUFY2, RUFY3, RUSC1, RWDD1, RWDD2B, RWDD4, RYK, S100A13, S100A16, SALL2, SAMD1, SAMD13, SANBR, SAT2, SATB2, SBF1, SCAI, SCD5, SCN2B, SCN4B, SCRN3, SCUBE2, SDHAP2, FUT2BP, SEC14L5, SEC16B, SEC22A, SEC22C, SEC62, SEMA3B, SEMA4F, SEMA5B, SEPHS1, SEPTIN10, SEPTIN11, SEPTIN2, SEPTIN4, SEPTIN7, SERAC1, SERBP1, SERGEF, SERP2, SERPINI1, SERTAD4-AS1, SESTD1, SET, SETBP1, SETD2, SETD5, SETD7, SETMAR, SFPQ, SFRP2, SFXN5, SGCB, SGCD (PMID 24449571)
- SGCE, SH3BP4, SH3D19, SH3GLB1, SHANK3, SHARPIN, SHC2, SHC3, SHF, SHOX2, SHROOM4, SIAH1, SIRT4, SIX1, SIX2, SIX4, SIX5, SKA2, SKI, SKIC3, SKIDA1, SLAIN2, SLC10A7, SLC13A2, SLC15A4, SLC16A1, SLC16A2, SLC16A9, SLC17A7, SLC19A1, SLC1A7, SLC20A2, SLC22A5, SLC24A3, SLC25A23, SLC25A29, SLC26A10P, SLC26A4, SLC26A7, SLC2A4RG, SLC2A8, SLC37A3, SLC40A1, SLC41A3, SLC48A1, SLC6A1, SLC6A4, SLC7A6OS, SLC8A1-AS1, SLIT3, SLITRK3, SLITRK4, SLK, SLMAP, SMAD1, SMAD2, SMAD5, SMARCA1, SMARCA2, SMARCE1, SMC6, SMCR5, SMG7, SMIM19, SMIM8, SMOC1, SMOC2, SMTN, SMUG1, SMURF2, SMYD2, SMYD3, SNAI3-AS1, SNAPC3, SNCAIP, SNHG7, SNPH, SNRNP200, SNRPE, SNTB2, SNX21, SNX33, SOBP, SOCS5, SOHLH2, SORCS3, SOX2, SOX7, SPAG16, SPANXA2-OT1, SPARC, SPATA31F2P, SPATS2, SPATS2L, SPECC1L, SPEN, SPG7, SPOCK3, SPON2, SPOP, SPP2, SPRR2B, SPRYD3, SPSB1, SPSB4, SPTBN4, SQSTM1, U2SURP, SRC, SRCIN1, SREK1, SRGAP2, SRP14, SRPK2, SRSF1, SRSF10, SSBP2, SSBP4, SSPN, SSTR5, SSX4, ST13, ST18, ST3GAL6, ST7L, ST8SIA2, STAG3L4, STARD9, STAU2, STIMATE, STK39, STRBP, STRN, STXBP5, STXBP6, SUDS3, SUGCT, SUN1, SUPT20H, SUPT3H, SUPT7L, SVBP, SWAP70, SWI5, SWT1, SYBU, SYNC, SYNE1, SYNGAP1, SYNGR1 (PMID 24449571)
- SYNJ2, SYNJ2BP, SYNM, SYPL1, SYTL2, TAB2, TAF4, TAL1, TANC1, TARBP1, TARDBP, TAS2R10, TATDN1, TBC1D1, TBC1D19, TBC1D24, TBC1D8, TBCD, TBX15, TBX2, TBX3, TCEAL7, TCEANC, TCF21, TCF24, TCF7L1, TCF7L2, TCFL5, TDRD3, TEAD1, TEF, TEK, TENM3, TERB2, TET1, TEX15, TEX30, TEX9, THAP10, THAP12, THAP2, THAP3, THAP5, THAP9, THOP1, THRA, THRSP, TIAM2, TIE1, TIMM22, TIMM44, TJP1, TLCD4, TLL1, TM4SF1, TM4SF18, TMCC1, TMCC3, TMCO5A, TMEM106C, TMEM108, TMEM117, TMEM120B, TMEM125, TMEM17, TMEM185A, TMEM200B, TMEM237, TMEM25, TMEM35A, TMEM44, TMEM47, TMEM64, TMEM65, TMEM74, TMEM8B, TMEM98, TMIGD2, TMSB15A, TMSB15B, TNKS, TNPO2, TNRC6A, TNS1, TNXB, TOB1, TOM1L2, TOMM7, TPD52L3, TPM1, TPM2, IFT54, TRAF3IP2-AS1, TRAK1, TRAK2, TRAPPC12, TRIL, TRIM13, TRIM16, TRIM32, TRIM37, TRIM45, TRIM50, TRIM52-AS1, TRIO, TRIOBP, TRMT10A, TRMT9B, TRO, TRPC4, TSC2, TSC22D1, TSC22D1-AS1, TSC22D2, TSPAN18, TSPAN2, TSPAN6, TSPAN9, TSR2, TSR3, TSTD2, TTC28, TTC3, TTC7B, TTLL12, TTLL3, TTLL7, TTN-AS1, TTPA, TUB, TUBB, TULP3, TULP4, TUT4, TXNRD3, U2AF1, UACA, UBA5, UBAP1L, UBE2D2, UBE2E3, UBE2I, UBE2V2, UBE3B, UBL3, UBTF, UBXN2A, UCHL1, UCK1, UCKL1 (PMID 24449571)
- UFSP2, ULK1, ULK3, UNC13B, UNG, UPF2, UPF3A, UQCC5, UQCC6, UQCRB, URI1, USE1, USF3, USO1, USP14, USP21, USP25, USP30, USP31, USP34, USP40, USP46, USP47, USP48, USP54, USP6, USP7, VANGL1, VANGL2, VAPA, VAPB, VCL, VEGFB, VEZT, VIL1, VIP, VIPAS39, VLDLR, VPS50, VSIG10L, VXN, WAC, WARS2, WASH5P, WASL, WBP4, WDR20, WDR27, WDR33, WDR47, WEE1, WFDC10A, WNT11, WNT2, WNT2B, WNT3, WNT5A, WSCD1, WSCD2, WTIP, WWP1, XG, XIST, XKR6, XPNPEP1, XPNPEP2, XPOT, XPR1, XYLB, YAP1, YBEY, YES1, YPEL1, YTHDC1, YY1, ZBED4, ZBTB10, ZBTB26, ZBTB4, ZBTB44, ZBTB47, ZBTB8A, ZC2HC1B, ZC3H11A, ZC3H12C, ZC3H6, ZC3H7B, ZC3HAV1L, ZCCHC12, ZCCHC18, ZCCHC24, ZCCHC4, ZCRB1, ZDHHC11, ZDHHC21, ZDHHC8, ZDHHC9, ZEB1, ZFAND2B, ZFHX4, ZFHX4-AS1, ZNF106, ZFP28, ZFP64, ZFPM2, ZFTA, ZFX, ZFYVE1, ZFYVE16, ZFYVE19, ZFYVE21, ZFYVE9, ZHX1, ZHX2, ZHX3, ZMYM4, ZNF10, ZNF114, ZNF124, ZNF148, ZNF174, ZNF197, ZNF208, ZNF219, ZNF22, ZNF24, ZNF248, ZNF25, ZNF251, ZNF253, ZNF271P, ZNF282, ZNF285, ZNF3, ZNF30, ZNF318, ZNF32, ZNF333, ZNF345, ZNF346, ZNF358, ZNF384, ZNF395, ZNF445, ZNF462, ZNF469, ZNF471, ZNF485, ZNF488, ZNF502 (PMID 24449571)
- ZNF507, ZNF514, ZNF518B, ZNF521, ZNF527, ZNF528-AS1, ZNF532, ZNF543, ZNF544, ZNF548, ZNF570, ZNF574, ZNF575, ZNF599, ZNF605, ZNF607, ZNF618, ZNF652, ZNF662, ZNF664, ZNF681, ZNF692, ZNF703, ZNF704, ZNF706, ZNF711, ZNF771, ZNF780A, ZNF781, ZNF792, ZNF827, ZNF853, ZNHIT2, ZRANB1, ZRANB3, ZSCAN16-AS1, ZSCAN23, ZSCAN26, ZSCAN31, ZSWIM8, ZXDA, ZXDB, ZXDC (PMID 24449571)
- AQP3, CD83, NFKBIE, IL32, TNFAIP3 (PMID 17696278)

The compound affects the expression of mRNA:
- ACAP1, CAPN6, CASZ1, CSNK1D, DEUP1, DKK2, DSE, DYNC1H1, EPG5, FBXO2, FBXO41, HNRNPC, LINC00304, LLGL2, LRRFIP1, MAP3K13, MARCHF7, MDM4, OTOF, PATJ, PLCE1, PNKD, PPP4R1L, PRR14L, PTBP1, RALGPS1, SERPINA1, SNX27, SOCS7, SPTAN1, SYNCRIP, TCL6, TNRC18, ZNF71 (PMID 24449571)

The compound results in decreased expression of:
- IL33 (PMID 20472598)

The compound results in decreased secretion of protein:
- TNF (PMID 19765281)

Interactions in context:
- [the compound co-treated with Methotrexate] results in decreased expression of ADI1 mRNA (PMID 16817978)
- [the compound co-treated with Methotrexate] results in decreased expression of AKAP9 mRNA (PMID 16817978)
- BCL2A1 mRNA results in decreased susceptibility to [Methotrexate co-treated with the compound] (PMID 22753658)
- [the compound co-treated with Methotrexate] results in decreased expression of BSG mRNA (PMID 23146660)
- [the compound co-treated with Methotrexate] results in decreased expression of BSG protein (PMID 23146660)
- CCL4 mRNA results in decreased susceptibility to [Methotrexate co-treated with the compound] (PMID 22753658)
- CD83 mRNA results in decreased susceptibility to [Methotrexate co-treated with the compound] (PMID 22753658)
- [the compound co-treated with Methotrexate] results in decreased expression of HLA-DPB1 mRNA (PMID 16817978)
- [the compound co-treated with Methotrexate] results in decreased expression of MICOS13 mRNA (PMID 16817978)
- [the compound co-treated with Methotrexate] results in decreased expression of MMP3 protein (PMID 23146660)
- [the compound co-treated with Methotrexate] results in decreased expression of MMP9 mRNA (PMID 23146660)
- [the compound co-treated with Methotrexate] results in decreased expression of MMP9 protein (PMID 23146660)
- [the compound co-treated with Methotrexate] results in decreased expression of MRPL22 mRNA (PMID 16817978)
- MTR gene polymorphism affects the susceptibility to the compound (PMID 18322994)
- MTR protein affects the susceptibility to the compound (PMID 18322994)
- [the compound co-treated with Methotrexate] results in decreased expression of PSMB9 mRNA (PMID 16817978)
- [the compound co-treated with Methotrexate] results in decreased expression of RASGRP3 mRNA (PMID 16817978)
- SLC19A1 gene polymorphism results in increased susceptibility to the compound (PMID 18322994)
- SLC19A1 protein affects the susceptibility to the compound (PMID 18322994)
- [the compound co-treated with Methotrexate] results in decreased expression of SORBS3 mRNA (PMID 16817978)
- TYMS gene polymorphism results in increased susceptibility to the compound (PMID 18322994)
- TYMS protein affects the susceptibility to the compound (PMID 18322994)

Effects on cell and tissue processes:
- the compound results in decreased lymphocyte chemotaxis, in Synovial Membrane (PMID 24449571)
- the compound results in decreased positive regulation of cellular extravasation, in Synovial Membrane (PMID 24449571)
- the compound inhibits the reaction [IL33 results in increased positive regulation of neutrophil chemotaxis], in Neutrophils (PMID 20472598)

Compound: Antirheumatic Agents (MeSH D018501)
